FLS pathway (incorporating a pharmacist-led HMR) applied to intervention group participants in the #STOP randomised controlled trial
Implementing pharmacist-led home medicines reviews within fracture liaison services for better post-fracture care: a qualitative study of patient and practitioner experience. Michael J. Bennett, et al. Osteoporos Int. 2025 Jul 1;36(10). PMC12611987, F1

Overview of the FLS pathway (incorporating a pharmacist-led HMR) applied to intervention group participants in the #STOP randomised controlled trial. FLS, fracture liaison service; FRID, falls risk increasing drug; HMR, home medicines review
